Organism: Homo sapiens
Category: Metabolite Pathway / Metabolic

Summary:
Metabolites of Levonorgestrel are predicted with biotransformer.

Proteins:
Cytochrome P450 3A4 (CYP3A4, P08684)

Compounds and other labels in the diagram:
Levonorgestrel; Liver

References:
PMID 35536252, PMID 11181494, PMID 3460094, PMID 3267210

Pathway: Levonorgestrel Predicted Metabolism Pathway (SMP0174592)